L-methionine biosynthesis via salvage pathway in Drosophila persimilis (Fruit fly)

Class: Amino-acid biosynthesis

Sub-pathway: L-methionine from S-methyl-5-thio-alpha-D-ribose 1-phosphate
Step 1 of 6: Methylthioribose-1-phosphate isomerase, gene GL27236, UniProt B4GYU1, EC 5.3.1.23
  5-(methylsulfanyl)-alpha-D-ribose 1-phosphate = 5-(methylsulfanyl)-D-ribulose 1-phosphate [RHEA:19989]
  Location: Cytoplasm. Nucleus
  Function: Catalyzes the interconversion of methylthioribose-1-phosphate (MTR-1-P) into methylthioribulose-1-phosphate (MTRu-1-P).
  Evidence for the pathway: by sequence model
Step 2 of 6: Probable methylthioribulose-1-phosphate dehydratase, gene GL19864, UniProt B4GY79, EC 4.2.1.109
  5-(methylsulfanyl)-D-ribulose 1-phosphate = 5-methylsulfanyl-2,3-dioxopentyl phosphate + H2O [RHEA:15549]
  Cofactors: Zn(2+)
  Location: Cytoplasm
  Function: Catalyzes the dehydration of methylthioribulose-1-phosphate (MTRu-1-P) into 2,3-diketo-5-methylthiopentyl-1-phosphate (DK-MTP-1-P).
  Evidence for the pathway: by sequence model
Step 3 of 6: Enolase-phosphatase E1, gene GL22195, UniProt B4GFE6, EC 3.1.3.77
  5-methylsulfanyl-2,3-dioxopentyl phosphate + H2O = 1,2-dihydroxy-5-(methylsulfanyl)pent-1-en-3-one + phosphate [RHEA:21700]
  Cofactors: Mg(2+)
  Location: Cytoplasm. Nucleus
  Evidence for the pathway: by sequence model
Step 4 of 6: Enolase-phosphatase E1, gene GL22195, UniProt B4GFE6, EC 3.1.3.77
  5-methylsulfanyl-2,3-dioxopentyl phosphate + H2O = 1,2-dihydroxy-5-(methylsulfanyl)pent-1-en-3-one + phosphate [RHEA:21700]
  Cofactors: Mg(2+)
  Location: Cytoplasm. Nucleus
  Function: Bifunctional enzyme that catalyzes the enolization of 2,3-diketo-5-methylthiopentyl-1-phosphate (DK-MTP-1-P) into the intermediate 2-hydroxy-3-keto-5-methylthiopentenyl-1-phosphate (HK-MTPenyl-1-P), which is then dephosphorylated to form the acireductone 1,2-dihydroxy-3-keto-5-methylthiopentene (DHK-MTPene).
  Evidence for the pathway: by sequence model
